Pathway figure: Interference with the host NFKB signaling pathways by STPKs of pathogenic bacteria: LegK1, OspG, and NleH1
Paper: Bacterial Serine/Threonine Protein Kinases in Host-Pathogen Interactions. Marc J. Canova, et al. J Biol Chem. 2014 Apr 4;289(14):9473-9479. PMC3974997, F2
Candidate Homo sapiens genes, from OCR of the figure and alias matching: CRKL, RELB, RPS3

Caption: Interference with the host NF-κB signaling pathways by STPKs of pathogenic bacteria: LegK1, OspG, and NleH1. In the canonical NF-κB pathway, in response to stimulation, the IKK trimer (IKKα/IKKβ/NEMO) phosphorylates IκB inhibitor (here, IκBα), which normally sequesters the NF-κB (p50/p65) dimer in the cytoplasm. Once phosphorylated, IκBα dissociates from NF-κB dimer, which then translocates into the nucleus and activates genes implicated in the immune response. The dissociated phospho-IκBα is ubiquitinated by the ubiquitinylation system (E1, E2, and E3) and is addressed to and degraded in the proteasome. In the non-canonical pathway, the IKKα dimer phosphorylates p100, the precursor of p52 that is an inhibitor of the NF-κB dimer. Once phosphorylated, p100 is processed to p52, and the p52/RelB NF-κB dimer thus activated is translocated into the nucleus. The Legionella STPK LegK1 mimics IKKs in both canonical (A, left) and non-canonical (B) pathways and induces activation of the NF-κB pathways in the host. A (right), the Shigella sp. STPK OspG interacts with the ubiquitin-conjugating enzyme E2, blocking phospho-IκBα degradation and thus silencing the inflammatory response of the host. C, the RPS3 protein interacts with the p65 subunit of NF-κB, and when phosphorylated by IKKα, RPS3 is translocated into the nucleus and determines the regulatory specificity of NF-κB for target genes. The E. coli STPK NleH1 inhibits RPS3 phosphorylation and thus inhibits the host NF-κB response mechanism. CRKL could be involved in this inhibition, but the exact mechanism remains to be elucidated.
